Drug: Tralokinumab (USAN/INN)
KEGG drug D09979
Also called: Tralokinumab (genetical recombination) (JAN); Tralokinumab-ldrm; Adbry (TN); Adtralza (TN)

Properties
  Formula: C6374H9822N1698O2014S44
  Exact mass: 143784.6063
  Mol weight: 143873.30
  Type: Peptide Monoclonal antibody
  Sequence: (Heavy chain) QVQLVQSGAE VKKPGASVKV SCKASGYTFT NYGLSWVRQA PGQGLEWMGW ISANNGDTNY GQEFQGRVTM TTDTSTSTAY MELRSLRSDD TAVYYCARDS SSSWARWFFD LWGRGTLVTV SSASTKGPSV FPLAPCSRST SESTAALGCL VKDYFPEPVT VSWNSGALTS GVHTFPAVLQ SSGLYSLSSV VTVPSSSLGT KTYTCNVDHK PSNTKVDKRV ESKYGPPCPS CPAPEFLGGP SVFLFPPKPK DTLMISRTPE VTCVVVDVSQ EDPEVQFNWY VDGVEVHNAK TKPREEQFNS TYRVVSVLTV LHQDWLNGKE YKCKVSNKGL PSSIEKTISK AKGQPREPQV YTLPPSQEEM TKNQVSLTCL VKGFYPSDIA VEWESNGQPE NNYKTTPPVL DSDGSFFLYS RLTVDKSRWQ EGNVFSCSVM HEALHNHYTQ KSLSLSLGK (Light chain) SYVLTQPPSV SVAPGKTARI TCGGNIIGSK LVHWYQQKPG QAPVLVIYDD GDRPSGIPER FSGSNSGNTA TLTISRVEAG DEADYYCQVW DTGSDPVVFG GGTKLTVLGQ PKAAPSVTLF PPSSEELQAN KATLVCLISD FYPGAVTVAW KADSSPVKAG VETTTPSKQS NNKYAASSYL SLTPEQWKSH RSYSCQVTHE GSTVEKTVAP TECS (Disulfide bridge: H22-H96, H149-H205, H263-H323, H369-H427, H228-H'228, H231-H'231, L22-L87, L136-L195, H136-L213)

Efficacy
  Antiasthmatic, Anti-inflammatory, Anti-IL-13 antibody

Diseases
  Atopic dermatitis

Targets
  IL13

Pathways of the targets
  Cytokine-cytokine receptor interaction (hsa04060)
  JAK-STAT signaling pathway (hsa04630)

Class
  Immunological agent
  DG02019  Interleukin inhibitor

Classification
  Anatomical Therapeutic Chemical (ATC) classification > D DERMATOLOGICALS > D11 OTHER DERMATOLOGICAL PREPARATIONS > D11A OTHER DERMATOLOGICAL PREPARATIONS > D11AH Agents for dermatitis, excluding corticosteroids > D11AH07 Tralokinumab
  USP drug classification > Dermatological Agents > Dermatitis and Pruitus Agents > Dermatitis and Pruitus Agents, Other > Tralokinumab
  Therapeutic category of drugs in Japan > 4  Agents affecting cellular function > 44  Allergic agents > 449  Miscellaneous > 4490  Miscellaneous
  Drug groups > Immunological agent > DG02019  Interleukin inhibitor
  Drug classes > Immunological agent > DG02019  Interleukin inhibitor
  Target-based classification of drugs > Signaling molecules and receptors > Cytokines > Interleukins > IL13
  New drug approvals in the USA [br08319.html] > New molecular entities and new therapeutic biological products
  New drug approvals in Europe [br08329.html] > European public assessment reports (EPAR) authorised medicine
  New drug approvals in Japan [br08318.html] > Drugs with new active ingredients
  New drug approvals in the USA, Europe and Japan [br08328.html] > Approval dates by FDA, EMA and PMDA

Comment
  Treatment of asthma and inflammatory diseases
  Therapeutic category: 4490
  ATC code: D11AH07
  Product: D09979<JP/US>

Cross-references
  CAS: 1044515-88-9
  PubChem: 135626700
